MNXR174055: transglutaminase

Reaction: alkylamines + L-glutamine residue = Protein-N5-alkylglutamines + NH4(+)
Not balanced or not checked.
Compounds:
- alkylamines (MNXM6159; chebi:22331)
- L-glutamine residue (MNXM729170; chebi:30011), C5H8N2O2*2, charge 0, SMILES [*]N[C@@H](CCC(N)=O)C([*])=O
- Protein-N5-alkylglutamines (MNXM680868; seedM:cpd27948), C6H10N2O2*3, charge 1, SMILES [*]CNC(=O)CC[C@H]([NH2+][*])C([*])=O
- NH4(+) (MNXM729302; chebi:28938), H4N, charge 1, SMILES [H][N+]([H])([H])[H]
EC numbers: 2.3.2.13 (protein-glutamine gamma-glutamyltransferase)

The same reaction in each source database:
- ModelSEED rxn17490 (transglutaminase; 2.3.2.13-RXN.c; Factor XIIIa; R-glutaminyl-peptide:amine gamma-glutamyl transferase; fibrin stabilizing factor; fibrinoligase; glutaminylpeptide gamma-glutamyltransferase; polyamine transglutaminase; protein-glutamine gamma-glutamyltransferase; protein-glutamine:amine gamma-glutamyltransferase; tissue transglutaminase): Alkylamines + Protein-L-glutamine = NH3 + Protein-N5-alkylglutamines
- ModelSEED rxn37916 (2.3.2.13-RXN.e; Factor XIIIa; R-glutaminyl-peptide:amine gamma-glutamyl transferase; fibrin stabilizing factor; fibrinoligase; glutaminylpeptide gamma-glutamyltransferase; polyamine transglutaminase; protein-glutamine gamma-glutamyltransferase; protein-glutamine:amine gamma-glutamyltransferase; tissue transglutaminase; transglutaminase): Alkylamines + Protein-L-glutamine = NH3 + Protein-N5-alkylglutamines
